ibudilast
Mus musculus, Comparative Toxicogenomics Database, MeSH C038366

Ibudilast results in decreased expression of mRNA:
- Il12a, Il12b (PMID 14664469)

Ibudilast results in decreased expression of protein:
- Ifng (PMID 14664469)

Interactions in context:
- ibudilast results in decreased expression of [IL12A protein binds to IL12B protein] (PMID 14664469)
